Organisms with evidence: Chlamydia pneumoniae, Chlamydia psittaci 6BC, Escherichia coli str. K-12 substr. MG1655
Source: MetaCyc
The source copy stores no step order; order and directions below are inferred from shared metabolites.

Steps:
1. CMP-3-deoxy-β-D-manno-octulosonate + lipid IVA (E. coli) => α-Kdo-(2→6)-lipid IVA (E. coli) + CMP + H+ (EC 2.4.99.12)
   enzyme: lipid IVA (2-6) 3-deoxy-D-manno-octulosonic acid transferase [Chlamydia pneumoniae], encoded by waaA (CPn_0154)
   enzyme: lipid IVA (2-6) 3-deoxy-D-manno-octulosonic acid transferase [Chlamydophila psittaci], encoded by gseA (CPSIT_0652)
   enzyme: 3-deoxy-D-manno-octulosonic acid transferase [Escherichia coli], encoded by waaA (b3633); inhibited by lipid IVB, lipid A (E. coli), polymyxin B1, lipid A (R. sphaeroides), α-Kdo-(2->4)-α-Kdo-(2->6)-lipid IVA (E. coli), lipid A disaccharide (E. coli), α-D-Kdo-(2→4)-α-D-Kdo-(2→6)-lipid A (E. coli); located in inner membrane (sensu Gram-negative Bacteria)
2. CMP-3-deoxy-β-D-manno-octulosonate + α-Kdo-(2→6)-lipid IVA (E. coli) => α-Kdo-(2->4)-α-Kdo-(2->6)-lipid IVA (E. coli) + CMP + H+ (EC 2.4.99.13)
   enzyme: (KDO)-lipid IVA (2-4) 3-deoxy-D-manno-octulosonic acid transferase [Chlamydia pneumoniae], encoded by waaA (CPn_0154)
   enzyme: KDO transferase [Escherichia coli], encoded by waaA (b3633); inhibited by lipid A disaccharide (E. coli), lipid A (E. coli), α-D-Kdo-(2→4)-α-D-Kdo-(2→6)-lipid A (E. coli), lipid A (R. sphaeroides), polymyxin B1, lipid IVB, α-Kdo-(2->4)-α-Kdo-(2->6)-lipid IVA (E. coli), tetraacyldisaccharide 4-phosphate; located in inner membrane (sensu Gram-negative Bacteria)
   enzyme: (KDO)-lipid IVA (2-4) 3-deoxy-D-manno-octulosonic acid transferase [Chlamydophila psittaci], encoded by gseA (CPSIT_0652)
3. CMP-3-deoxy-β-D-manno-octulosonate + α-Kdo-(2->4)-α-Kdo-(2->6)-lipid IVA (E. coli) => α-Kdo-(2->8)-α-Kdo-(2->4)-α-Kdo-(2->6)-lipid IVA + CMP + H+ (EC 2.4.99.14)
   enzyme: KDO2-lipid IVA (2-8) 3-deoxy-D-manno-octulosonic acid transferase [Chlamydia pneumoniae], encoded by waaA (CPn_0154)
   enzyme: KDO2-lipid IVA (2-8) 3-deoxy-D-manno-octulosonic acid transferase [Chlamydophila psittaci], encoded by gseA (CPSIT_0652)
4. CMP-3-deoxy-β-D-manno-octulosonate + α-Kdo-(2->8)-α-Kdo-(2->4)-α-Kdo-(2->6)-lipid IVA => α-Kdo-(2->8)-[α-Kdo-(2->4)]-α-Kdo-(2->4)-α-Kdo-(2->6)-lipid IVA + CMP + H+ (EC 2.4.99.15)
   enzyme: KDO3-lipid IVA (2-4) 3-deoxy-D-manno-octulosonate  transferase [Chlamydophila psittaci], encoded by gseA (CPSIT_0652)
5. CMP-3-deoxy-β-D-manno-octulosonate + α-Kdo-(2->4)-α-Kdo-(2->6)-lipid IVA (E. coli) => α-Kdo-(2->4)-α-Kdo-(2->4)-α-Kdo-(2->6)-lipid IVA + CMP + H+ (EC 2.4.99.15)
   enzyme: Kdo transferase [Escherichia coli], encoded by waaZ (b3624); located in cytosol, inner membrane (sensu Gram-negative Bacteria)
   enzyme: KDO2-lipid IVA (2-4) 3-deoxy-D-manno-octulosonate  transferase [Chlamydophila psittaci], encoded by gseA (CPSIT_0652)
   follows step 2

Genes (3): waaA, gseA, waaZ

The pathway described above is: Kdo transfer to lipid IVA (Chlamydia)

Identifier: PWY-6467
Pathway class: Kdo Transfer to Lipid IVA
Sub-pathways: Kdo transfer to lipid IVA (E. coli)
Expected taxonomic range: PVC group
Key reactions: KDO3-lipid IVA (2-4) 3-deoxy-D-manno-octulosonate  transferase
